Curated chemical-gene interactions, Comparative Toxicogenomics Database
Organism: Cyprinus carpio

Effects on cell and tissue processes:
- [bisphenol A affects cholesterol metabolic process] which results in increased abundance of the compound, in Serum (PMID 33493725)
- [Diethylhexyl Phthalate affects cholesterol metabolic process] which results in increased abundance of the compound, in Follicular Fluid (PMID 39662688)

Compound: Cholesterol (MeSH D002784)
